Pathway figure: Poly(A)-binding proteins are required for diverse biological processes in metazoans
Paper: Poly(A)-binding proteins are required for diverse biological processes in metazoans. Richard W.P. Smith, et al. Biochem Soc Trans. 2014 Aug 1;42(4):1229-1237. PMC4128646, F2

Caption: (A) PABP1 enhances global translation by binding to the poly(A) tail and interacting with factors at the mRNA 5′-end to recruit ribosomal subunits. (B) PABP1 stabilizes mRNAs by blocking access of deadenylases to the poly(A) tail, but also recruits deadenylases to the mRNA. This may be linked to translational termination. (C) An example of an mRNA-specific role in stability where PABP1 interaction with 3′-UTR-binding proteins blocks deadenylation and endonucleotic cleavage within the 3′-UTR. (D, panel i) PABP1 plays a role in correct termination at stop codons ensuring that the nonsense-mediated decay pathway is not activated. (D, panel ii) PABP1 does not participate in termination at premature termination codons (PTCs), termination is aberrant and mRNA decay ensues. (E) PABP1 enhances miRNA-mediated translational repression and deadenylation via its interaction with the miRNA-containing RISC complex. (F) An example of PABP1 acting in mRNA-specific translational repression when bound as part of a 5′-UTR repressive complex that blocks ribosome assembly. (G) PABP1 can act as an mRNA-specific activator when recruited to the 3′-UTR by other RNA-binding proteins or regulatory elements. summarizes functions shown for different family members in the species discussed in this Figure.
